Diagram of endothelial cell mutant GAq signaling (p
Sturge–Weber syndrome: updates in translational neurology. Chase Solomon, et al. Front Neurol. 2024;15(NA). PMC11646805, F2

Diagram of endothelial cell mutant Gαq signaling (p.R183Q in GNAQ) and the primary affected downstream pathways, the Ras–Raf–MEK–ERK and mTOR pathways, within the context of the blood brain barrier. The alpha subunit becomes active when bound to GTP, which promotes PLCß to cleave PIP2 into DAG and IP3. DAG is able to activate PKC, which can then phosphorylate a variety of proteins. In this case, PKC can initiate the activation of the Ras–Raf–MEK–ERK pathway or phosphorylate ZO, which interacts with claudin-5 to maintain the integrity of endothelial tight junctions. ERK may stimulate cellular proliferation or also play a role in PI3K/Akt inhibition. PIP2 may also be converted into PIP3 by PI3K; PTEN dephosphorylates PIP3 back to PIP2. PIP3 activates the Akt signaling pathway once bound to Akt, which can inhibit TSC1/2 via phosphorylation. TSC1/2 are negative regulators of mTOR due to their inhibitory mechanism on RHEB, an activator of mTOR. The inhibition of TSC1/2 by Akt allows for RHEB to activate mTOR. Proper expression of mTOR activates S6K1, which then phosphorylates the 40S ribosomal subunit S6 protein (phosphorylated-S6). Increased levels of phosphorylated-S6 result in increased cellular proliferation, protein synthesis and blood brain barrier permeability. Sirolimus acts as an inhibitor of mTOR by causing rapid inactivation of S6K1, and as a result, preventing phosphorylation of the S6 protein and further cellular proliferation as well as vascular growth. A. Abbreviations: phospholipase C ß (PLCß); phosphatidylinositol 3,4,5-bisphophate (PIP2); diacylglycerol (DAG); inositol 1,4,5-trisphosphoate (IP3); protein kinase C (PKC); zonula occludens (ZO); phosphatidylinositol 3,4,5-trisphophate (PIP3); phosphoinositide 3-kinase (PI3K); phosphatase and tensin homolog (PTEN); tuberous sclerosis proteins 1 and 2 (TSC1/2); Ras homolog enriched in brain (RHEB); p70 ribosomal S6 kinase (S6K1)

Possible Homo sapiens genes, matched automatically to the figure's text: PTEN, TSC1, TSC2, RHEB, MTOR, GNAQ
